Organism: Homo sapiens
Source: CORUM
Cell line: HEK293 cells
Purification: anti bait coimmunoprecipitation
Reference: PMID 17461796

Subunits (2):
- LDLR (low density lipoprotein receptor): Low-density lipoprotein receptor
- PCSK9 (proprotein convertase subtilisin/kexin type 9): Proprotein convertase subtilisin/kexin type 9

Complex: LDLR-PCSK9 complex
PCSK9 and LDLR co-localize in endosomes and the PCSK9-LDLR complex is even tighter at acidic pH (PMID: 17435765). Complex formation between pro-PCSK9 and LDLR enhances the degradation of the LDLR by a non-enzymatic mechanism involving the sorting of a PCSK9-LDLR complex towards endosomes/lysosomes for direct degradation by resident proteases (PMID: 17461796). This action results in lower LDLR at the cell surface with an accumulation of circulating LDL particles (PMID: 27758865).
Functions: endosome; regulation of low-density lipoprotein particle clearance; low-density lipoprotein particle binding; cholesterol homeostasis; regulation of proteasomal protein catabolic process; endosome to lysosome transport of low-density lipoprotein particle
Drugs: The PCSK9 inhibitors alirocumab and evolocumab are used to treat hypercholesterolemia or clinical atherosclerotic cardiovascular disease. These drugs prevent the interaction between PCSK9 and LDLR (PMID: 34070931). Inclisiran is a small interfering RNA which specifically suppresses PCSK9 expression in hepatocytes, but has no effect on complex formation (PMID: 34711156).
